Organism: Homo sapiens

Regulation collected from pathway and interaction resources:
AR (Androgen receptor) regulates transcription of [this gene product] [HTRIdb; PMID 20610535]
Small molecules without a cited paper, each acts on [this gene product]: 121513889 [CancerDrugsDB]

Intercellular roles and location: intracellular, transmembrane
NetPath pathways: Notch

Target: APH1B
Identifier: Q8WW43
Protein name: Gamma-secretase subunit APH-1B